Prss34 (MGI:MGI:2681414)
Organism: Mus musculus
Type: Gene Ontology causal activity model

Annotated activities:
- Prss34 has glycosaminoglycan binding [PMID 18757743]
- Prss34 has heparin binding [PMID 18757743]
- Prss34 acts causally upstream of or within proteolysis [PMID 14583634]
- Prss34 has serine-type peptidase activity [PMID 14583634]
Other statements:
- Prss34 (located in extracellular matrix) [PMID 18757743]
- Prss34 (located in extracellular region) [PMID 14583634]